Caption: Short-chain fatty acid (SCFA) biosynthesis pathways by the gut microbiota. The different pathways involved in SCFA production are presented for acetate, butyrate, and propionate. SCFA-producing bacteria for each pathway are also shown. Acetate is mainly produced in the gut from pyruvate via acetyl-coenzyme A (CoA). Three pathways have been described for propionate synthesis, namely acrylate, succinate, and propanediol. The first two start from phosphoenolpyruvate (PEP) and the latter uses deoxysugars, such as fucose and rhamnose. Butyrate is produced via two pathways: the butyryl-CoA: acetate CoA-transferase and the butyrate kinase.
Paper: Prebiotics and the Human Gut Microbiota: From Breakdown Mechanisms to the Impact on Metabolic Health. Cassandre Bedu-Ferrari, et al. Nutrients. 2022 May;14(10):2096. PMC9147914, F2
Pathway figure: Prebiotics and the Human Gut Microbiota: From Breakdown Mechanisms to the Impact on Metabolic Health
